Bach2: innate immunity interactions
Curated in InnateDB. Organism: Mus musculus.

Egr2 interacts with Bach2 (physical association; Bach2 dna). chromatin immunoprecipitation assay, CD4-positive helper T cell, lymphoid tissue, PMID 23548837